Beta-Adrenergic Receptor Signaling in Heart Failure and Longevity: Targeting Adenylyl Cyclase Type 5
Modulation of β-Adrenergic Receptor Signaling in Heart Failure and Longevity: Targeting Adenylyl Cyclase Type 5. David Ho, et al. Heart Fail Rev. ;15(5):495-512. PMC3655553, F6

Disruption of AC5 activates the MEK/ERK signaling pathway []. The activation of ERK leads to increased expression of manganese superoxide dismutase (MnSOD), which results in inhibition of apoptosis. On the other hand, the ERK signaling activates the cell survival signaling (ref). Taken together, these mechanisms contribute to increased longevity in AC5KO mice. Western blots demonstrate the changes of key enzymes in the heart by disruption of AC5 []. Figures used and modified with permission

Automatic matches of the figure's words to Homo sapiens gene names (unchecked): ADCY5, PRKAR1A, PRKAR1B, PRKAR2A, PRKAR2B, PRKACA, PRKACB, PRKACG, RAF1, MAP2K7, MAP2K1, MAP2K2, GAPDH, GAPDHP44, EPHB2, MAPK1, MAPK3, SOD2
